flavone
Homo sapiens, Comparative Toxicogenomics Database, MeSH C043562

Flavone results in increased expression of protein:
- ACAA2, APAF1, CEP83, KRT8, MYO5A, PSMC1, RAD50, SERPINB1, SYCP1 (PMID 14750173)
- ABCG2 (PMID 17077187)
- CYP1A1 (PMID 15890477)
- SOCS3 (PMID 23782265)

Flavone results in decreased expression of protein:
- CPAP, HSPA1A, HSPD1, KRT18, LMNB2, PHB1 (PMID 14750173)
- ABCB1 (PMID 34217736)

Flavone results in increased activity of protein:
- ABCB1 (PMID 34217736)
- CASP3 (PMID 15289867)
- CYP19A1 (PMID 15319488)
- CYP3A4 (PMID 31756459)
- NR1I3 (PMID 28927721)

Flavone results in decreased activity of protein:
- CYP1A1, CYP1A2 (PMID 21053930)
- ABCC1 (PMID 15041478)
- MAOA (PMID 23009399)
- PARP1 (PMID 17643414)

Flavone results in increased expression of mRNA:
- CYP1A1, CYP1B1 (PMID 15890477)
- ABCG2 (PMID 17077187)
- PON1 (PMID 15169886)
- SOCS3 (PMID 23782265)

Flavone binds to protein:
- AHR (PMID 20436506)
- ESR2 (PMID 12224631)

Flavone results in decreased expression of mRNA:
- CCL2 (PMID 23782265)

Flavone binds to protein mutant form:
- ESRRA (PMID 14638870)

Flavone results in increased cleavage of protein:
- PARP1 (PMID 15289867)

Interactions in context:
- flavone inhibits the reaction [ABCB1 protein results in decreased uptake of Daunorubicin] (PMID 34217736)
- flavone inhibits the reaction [ABCB1 protein results in decreased uptake of Rhodamine 123] (PMID 34217736)
- flavone promotes the reaction [Elacridar inhibits the reaction [ABCB1 protein results in decreased uptake of Daunorubicin]] (PMID 34217736)
- flavone inhibits the reaction [ABCC1 protein affects the export of S-(2,4-dinitrophenyl)glutathione] (PMID 15041478)
- Melatonin promotes the reaction [flavone results in increased activity of CASP3 protein] (PMID 15800915)
- flavone inhibits the reaction [lipopolysaccharide, E. coli O26-B6 results in increased expression of CXCL8 mRNA] (PMID 17643414)
- flavone inhibits the reaction [lipopolysaccharide, E. coli O26-B6 results in increased expression of CXCL8 protein] (PMID 17643414)
- flavone inhibits the reaction [Tetrachlorodibenzodioxin results in increased expression of CYP1A1 mRNA] (PMID 17090139)
- flavone inhibits the reaction [Tetrachlorodibenzodioxin results in increased expression of CYP1A1 protein] (PMID 17090139)
- flavone inhibits the reaction [Tetrachlorodibenzodioxin results in increased expression of CYP1A2 mRNA] (PMID 17090139)
- flavone binds to and results in decreased activity of CYP1B1 protein (PMID 19563207, 21053930)
- flavone inhibits the reaction [CYP2C9 protein results in increased hydroxylation of Flurbiprofen] (PMID 21053930)
- flavone binds to and results in decreased activity of CYP3A4 protein (PMID 21053930)
- flavone inhibits the reaction [[CYP3A4 protein results in increased oxidation of Midazolam] which results in increased chemical synthesis of 4-hydroxymidazolam] (PMID 21053930)
- flavone promotes the reaction [[CYP3A4 protein results in increased oxidation of Midazolam] which results in increased chemical synthesis of 1-hydroxymethylmidazolam] (PMID 21053930)
- [flavone results in increased activity of CYP3A4 protein] which results in increased metabolism of Midazolam (PMID 31756459)
- [[flavone results in increased activity of CYP3A4 protein] which results in increased metabolism of Midazolam] which results in increased chemical synthesis of 1-hydroxymethylmidazolam (PMID 31756459)
- flavone inhibits the reaction [Oxygen deficiency promotes the reaction [HIF1A protein binds to EP300 protein]] (PMID 20153296)
- flavone binds to and results in increased activity of ESRRA protein (PMID 14638870)
- flavone binds to and results in increased activity of ESRRB protein (PMID 14638870)
- flavone analog inhibits the reaction [Adenosine Triphosphate results in increased cleavage of and results in increased secretion of IL1B protein] (PMID 29960001)
- flavone analog inhibits the reaction [Uric Acid results in increased cleavage of and results in increased secretion of IL1B protein] (PMID 29960001)
- flavone promotes the reaction [lipopolysaccharide, E. coli O26-B6 results in increased expression of NFKBIA mRNA] (PMID 17643414)
- flavone inhibits the reaction [PKM protein results in increased metabolism of Phosphoenolpyruvate] (PMID 25388478)
- dorsomorphin inhibits the reaction [flavone results in increased expression of SOCS3 protein] (PMID 23782265)

Effects on cell and tissue processes:
- flavone results in increased apoptotic DNA fragmentation, in HT29 Cells (PMID 15289867, 15800915)
- flavone results in increased apoptotic DNA fragmentation, in Colon, Cell Line, Tumor (PMID 15289867)
- flavone results in increased apoptotic DNA fragmentation, in Colon, Tumor Cells, Cultured (PMID 15289867)
- Melatonin promotes the reaction [flavone results in increased apoptotic DNA fragmentation], in HT29 Cells (PMID 15800915)
- 1,2-Dihydroxybenzene-3,5-Disulfonic Acid Disodium Salt inhibits the reaction [flavone results in increased apoptotic process], in HT29 Cells (PMID 15289867)
- 1,2-Dihydroxybenzene-3,5-Disulfonic Acid Disodium Salt inhibits the reaction [flavone results in increased apoptotic process], in Colon, Cell Line, Tumor (PMID 15289867)
- 5-nitro-2-(3-phenylpropylamino)benzoic acid inhibits the reaction [Melatonin promotes the reaction [flavone results in increased apoptotic process]], in HT29 Cells (PMID 15800915)
- acetyl-aspartyl-glutamyl-valyl-aspartal analog inhibits the reaction [flavone results in increased apoptotic process], in HT29 Cells (PMID 15289867)
- CAT protein inhibits the reaction [flavone results in increased apoptotic process], in HT29 Cells (PMID 15289867)
- CAT protein inhibits the reaction [flavone results in increased apoptotic process], in Colon, Cell Line, Tumor (PMID 15289867)
- flavone results in increased apoptotic process, in HT29 Cells (PMID 15289867, 15800915)
- flavone results in increased apoptotic process, in Colon, Cell Line, Tumor (PMID 15289867)
- flavone results in increased apoptotic process, in Colon, Tumor Cells, Cultured (PMID 15289867)
- Melatonin promotes the reaction [flavone results in increased apoptotic process], in HT29 Cells (PMID 15800915)
- prolinedithiocarbamate inhibits the reaction [flavone results in increased apoptotic process], in HT29 Cells (PMID 15289867)
- prolinedithiocarbamate inhibits the reaction [flavone results in increased apoptotic process], in Colon, Cell Line, Tumor (PMID 15289867)
- [flavone results in increased activity of ABCB1 protein] which results in increased ATP hydrolysis activity, in Mouth, Epidermis, Cell Line, Tumor (PMID 34217736)
- flavone results in decreased cell population proliferation, in K562 Cells (PMID 25058688)
- flavone results in decreased cell population proliferation, in Colon, Cell Line, Tumor (PMID 15289867)
- flavone inhibits the reaction [[CYP3A4 protein results in increased metabolism of Dronedarone] which results in decreased cellular metabolic process], in Hep G2 Cells (PMID 31756459)
- flavone results in increased erythrocyte differentiation, in K562 Cells (PMID 25058688)
- flavone inhibits the reaction [Methylnitronitrosoguanidine results in increased NAD metabolic process], in A549 Cells (PMID 17643414)
- flavone inhibits the reaction [Methylnitronitrosoguanidine results in increased NAD metabolic process], in Endothelial Cells, Cell Line, Transformed (PMID 17643414)
- flavone inhibits the reaction [[Methylnitronitrosoguanidine results in increased NAD metabolic process] which results in decreased abundance of NAD], in A549 Cells (PMID 17643414)
- flavone inhibits the reaction [[Methylnitronitrosoguanidine results in increased NAD metabolic process] which results in decreased abundance of NAD], in Endothelial Cells, Cell Line, Transformed (PMID 17643414)
- flavone affects positive regulation of cAMP-dependent protein kinase activity, in Human Umbilical Vein Endothelial Cells, Cells, Cultured (PMID 23782265)
- flavone inhibits the reaction [Methylnitronitrosoguanidine results in increased positive regulation of NAD+ ADP-ribosyltransferase activity], in A549 Cells (PMID 17643414)
- flavone results in decreased wound healing, spreading of cells, in Bone and Bones, Cell Line, Tumor (PMID 27600294)
